MNXR196936: reaction in the MetaNetX namespace

Reaction: acetyl-CoA (MNXM1104266) + 3 malonyl-CoA (MNXM1106093) = 2-oxooctanoate (MNXM15920)
Not balanced or not checked.
Compounds:
- acetyl-CoA (MNXM1104266; chebi:57288), C23H34N7O17P3S, charge -4, SMILES CC(=O)SCCNC(=O)CCNC(=O)[C@H](O)C(C)(C)COP(=O)([O-])OP(=O)([O-])OC[C@H]1O[C@@H](N2C=NC3=C2N=CN=C3N)[C@H](O)[C@@H]1OP(=O)([O-])[O-]
- malonyl-CoA (MNXM1106093; chebi:57384), C24H33N7O19P3S, charge -5, SMILES CC(C)(COP(=O)([O-])OP(=O)([O-])OC[C@H]1O[C@@H](N2C=NC3=C2N=CN=C3N)[C@H](O)[C@@H]1OP(=O)([O-])[O-])[C@@H](O)C(=O)NCCC(=O)NCCSC(=O)CC(=O)[O-]
- 2-oxooctanoate (MNXM15920; chebi:176689), C8H13O3, charge -1, SMILES CCCCCCC(=O)C(=O)[O-]

The same reaction in each source database:
- ModelSEED rxn48029: Acetyl-CoA + 3 Malonyl-CoA = 2-oxooctanoate
